EC 4.2.1.99: 2-methylisocitrate dehydratase

Reaction catalysed:
- (2S,3R)-3-hydroxybutane-1,2,3-tricarboxylate = 2-methyl-cis-aconitate + H2O
Other names: (2S,3R)-3-hydroxybutane-1,2,3-tricarboxylate hydro-lyase
Comments:
- The enzyme from the fungus Yarrowia lipolytica does not act on isocitrate.
Class: Lyases (EC 4.-.-.-) > Carbon-oxygen lyases (EC 4.2.-.-) > Hydro-lyases (EC 4.2.1.-)
Rhea reactions: (2S,3R)-3-hydroxybutane-1,2,3-tricarboxylate = 2-methyl-cis-aconitate + H2O (RHEA:17941)
Cofactors recorded on its proteins: [4Fe-4S] cluster (35)
Pathways recorded on its proteins:
- Carbohydrate metabolism; tricarboxylic acid cycle; isocitrate from oxaloacetate (35)
- Organic acid metabolism; propanoate degradation (35)

Swiss-Prot proteins (35 in 33 organisms):
- Bradyrhizobium diazoefficiens (strain JCM 10833 / BCRC 13528 / IAM 13628 / NBRC 14792 / USDA 110): acnA (P70920)
- Corynebacterium diphtheriae (strain ATCC 700971 / NCTC 13129 / Biotype gravis): acn (Q6NH63)
- Corynebacterium efficiens (strain DSM 44549 / YS-314 / AJ 12310 / JCM 11189 / NBRC 100395): acn (Q8FTA8)
- Corynebacterium glutamicum (strain ATCC 13032 / DSM 20300 / JCM 1318 / BCRC 11384 / CCUG 27702 / LMG 3730 / NBRC 12168 / NCIMB 10025 / NRRL B-2784 / 534): acn (Q8NQ98)
- Corynebacterium jeikeium (strain K411): acn (Q4JVM4)
- Cupriavidus necator (Alcaligenes eutrophus) (Ralstonia eutropha): acnM (Q937N8)
- Deinococcus radiodurans (strain ATCC 13939 / DSM 20539 / JCM 16871 / CCUG 27074 / LMG 4051 / NBRC 15346 / NCIMB 9279 / VKM B-1422 / R1): acn (Q9RTN7)
- Escherichia coli (strain K12): acnB (P36683)
- Francisella tularensis subsp. holarctica (strain LVS): acn (Q2A1K3)
- Helicobacter pylori (strain ATCC 700392 / 26695) (Campylobacter pylori): acnB (P56418)
- Helicobacter pylori (strain J99 / ATCC 700824) (Campylobacter pylori J99): acnB (Q9ZL64)
- Legionella pneumophila subsp. pneumophila (strain Philadelphia 1 / ATCC 33152 / DSM 7513): acn (P37032)
- Mycobacterium avium: acn (O08451)
- Mycobacterium tuberculosis (strain ATCC 25618 / H37Rv): acn (O53166)
- Mycolicibacterium smegmatis (strain ATCC 700084 / mc(2)155) (Mycobacterium smegmatis): acnA (A0QX20)
- Pseudomonas aeruginosa (strain ATCC 15692 / DSM 22644 / CIP 104116 / JCM 14847 / LMG 12228 / 1C / PRS 101 / PAO1): acnA (Q9I3F5), acnB (Q9I2V5)
- Rickettsia bellii (strain RML369-C): acnA (Q1RKD5)
- Rickettsia conorii (strain ATCC VR-613 / Malish 7): acnA (Q92G90)
- Rickettsia felis (strain ATCC VR-1525 / URRWXCal2) (Rickettsia azadi): acnA (Q4UK20)
- Rickettsia prowazekii (strain Madrid E): acnA (Q9ZCF4)
- Rickettsia typhi (strain ATCC VR-144 / Wilmington): acnA (Q68VV0)
- Salmonella typhimurium (strain LT2 / SGSC1412 / ATCC 700720): acnA (Q8ZP52), acnB (Q8ZRS8)
- Staphylococcus aureus (strain COL): acnA (Q5HG69)
- Staphylococcus aureus (strain MRSA252): acnA (Q6GH55)
- Staphylococcus aureus (strain MSSA476): acnA (Q6G9K9)
- Staphylococcus aureus (strain MW2): acnA (P63434)
- Staphylococcus aureus (strain Mu50 / ATCC 700699): acnA (P63433)
- Staphylococcus aureus (strain N315): acnA (P99148)
- Staphylococcus epidermidis (strain ATCC 12228 / FDA PCI 1200): acnA (Q8CPC2)
- Staphylococcus epidermidis (strain ATCC 35984 / DSM 28319 / BCRC 17069 / CCUG 31568 / BM 3577 / RP62A): acnA (Q5HPJ0)
- Streptococcus mutans serotype c (strain ATCC 700610 / UA159): acn (Q59938)
- Synechocystis sp. (strain ATCC 27184 / PCC 6803 / Kazusa): acnB (P74582)
- Thermus thermophilus (strain ATCC 27634 / DSM 579 / HB8): acoA (Q5SMF6)
